Organism: Homo sapiens
Source: DisGeNet, disease

Members (29):
ACE, AOPEP, CAV1, CAV2, CYP2C19, DES, EDN1, HAND2, HCN4, HTR4, KCNA5, KCND3, KCNE2, KCNN3, NEBL, NKX2-5, NOS3, NPPB, PPFIA4, PRRX1, SCN10A, SCN5A, SELE, SH3PXD2A, SOX5, SYNE2, VWF, WNT8A, ZFHX3

Category: Persistent atrial fibrillation